jinfukang
Mus musculus, Comparative Toxicogenomics Database, MeSH C544151

Jinfukang results in decreased expression of protein:
- Mki67 (PMID 37422099)

Effects on cell and tissue processes:
- jinfukang results in increased cell migration, in Lung, Killer Cells, Natural, Tumor Cells, Cultured (PMID 37422099)
- jinfukang results in increased cell migration, in Blood, Killer Cells, Natural (PMID 37422099)
- jinfukang results in decreased cell population proliferation, in Lung, Tumor Cells, Cultured (PMID 37422099)
- [jinfukang results in decreased cell population proliferation] which results in decreased expression of MKI67 protein, in Lung, Tumor Cells, Cultured (PMID 37422099)
- jinfukang affects monocyte homeostasis, in Blood, Myeloid-Derived Suppressor Cells (PMID 37422099)
- jinfukang affects myeloid cell homeostasis, in Blood, Myeloid-Derived Suppressor Cells (PMID 37422099)
- jinfukang results in increased T cell migration, in Lung, Tumor Cells, Cultured (PMID 37422099)
- jinfukang results in increased T cell migration, in Blood (PMID 37422099)
